superpathway of tetrahydrofolate biosynthesis and salvage
Organism: Saccharomyces cerevisiae S288C
Type: Gene Ontology causal activity model

Activities in causal order:
1. GTP cyclohydrolase I activity, enabled by FOL2 [GO_REF:0000123]
   water + GTP(4-) => hydron + formate + 7,8-dihydroneopterin 3'-triphosphate(4-) [GO_REF:0000123]
   occurs in: cytosol [GO_REF:0000123]
   part of: tetrahydrofolate interconversion [GO_REF:0000123]
2. dihydroneopterin triphosphate pyrophosphohydrolase activity
   water + 7,8-dihydroneopterin 3'-triphosphate(4-) => hydron + diphosphoric acid + 7,8-dihydroneopterin 3'-phosphate(2-) [GO_REF:0000123]
   occurs in: cytosol [GO_REF:0000123]
   part of: tetrahydrofolate interconversion [GO_REF:0000123]
3. 
   water + 7,8-dihydroneopterin 3'-phosphate(2-) => 7,8-dihydroneopterin + hydrogenphosphate [GO_REF:0000123]
   occurs in: cytosol [GO_REF:0000123]
   part of: tetrahydrofolate interconversion [GO_REF:0000123]
4. dihydroneopterin aldolase activity, enabled by FOL1 [GO_REF:0000123]
   7,8-dihydroneopterin => glycolaldehyde + 2-amino-6-(hydroxymethyl)-7,8-dihydropteridin-4-one [GO_REF:0000123]
   occurs in: cytosol [GO_REF:0000123]
   part of: tetrahydrofolate interconversion [GO_REF:0000123]
5. aminodeoxychorismate synthase activity, enabled by ABZ1 [GO_REF:0000123]
   chorismate(2-) + L-glutamine zwitterion => L-glutamate(1-) + 4-amino-4-deoxychorismate(1-) [GO_REF:0000123]
   occurs in: cytosol [GO_REF:0000123]
   part of: tetrahydrofolate interconversion [GO_REF:0000123]
6. 4-amino-4-deoxychorismate lyase activity, enabled by ABZ2 [GO_REF:0000123]
   4-amino-4-deoxychorismate(1-) => pyruvate + hydron + 4-aminobenzoate [GO_REF:0000123]
   occurs in: cytosol [GO_REF:0000123]
   part of: tetrahydrofolate interconversion [GO_REF:0000123]
7. dihydropteroate synthase activity, enabled by FOL1 [GO_REF:0000123]
   4-aminobenzoate + (7,8-dihydropterin-6-yl)methyl diphosphate => 7,8-dihydropteroate + diphosphoric acid [GO_REF:0000123]
   occurs in: cytosol [GO_REF:0000123]
   part of: tetrahydrofolate interconversion [GO_REF:0000123]
   is causally upstream of step 8 (FOL1 2-amino-4-hydroxy-6-hydroxymethyldihydropteridine diphosphokinase activity) [GO_REF:0000123]
8. 2-amino-4-hydroxy-6-hydroxymethyldihydropteridine diphosphokinase activity, enabled by FOL1 [GO_REF:0000123]
   ATP(4-) + 2-amino-6-(hydroxymethyl)-7,8-dihydropteridin-4-one => hydron + adenosine 5'-monophosphate(2-) + (7,8-dihydropterin-6-yl)methyl diphosphate [GO_REF:0000123]
   occurs in: cytosol [GO_REF:0000123]
   part of: tetrahydrofolate interconversion [GO_REF:0000123]
9. dihydrofolate synthase activity, enabled by FOL3 [GO_REF:0000123]
   7,8-dihydropteroate + L-glutamate(1-) + ATP(4-) => hydron + hydrogenphosphate + ADP(3-) + dihydrofolate(2-) [GO_REF:0000123]
   occurs in: cytosol [GO_REF:0000123]
   part of: tetrahydrofolate interconversion [GO_REF:0000123]
10. dihydrofolate reductase activity, enabled by DFR1 [GO_REF:0000123]
   hydron + dihydrofolate(2-) + NADPH(4-) => NADP(3-) + chemical entity [GO_REF:0000123]
   occurs in: cytosol [GO_REF:0000123]
   part of: tetrahydrofolate interconversion [GO_REF:0000123]
   is causally upstream of step 14 (MIS1, ADE3 formate-tetrahydrofolate ligase activity) [GO_REF:0000123]; step 12 (CPX-1268 glycine dehydrogenase (decarboxylating) activity) [GO_REF:0000123]; step 11 (SHM1, SHM2 glycine hydroxymethyltransferase activity) [GO_REF:0000123]
11. glycine hydroxymethyltransferase activity, enabled by SHM1 [GO_REF:0000123]; SHM2 [GO_REF:0000123]
   unnamed entity + L-serine zwitterion => water + 5,10-methylenetetrahydrofolic acid + glycine zwitterion [GO_REF:0000123]
   occurs in: cytosol [GO_REF:0000123]
   part of: tetrahydrofolate interconversion [GO_REF:0000123]
12. glycine dehydrogenase (decarboxylating) activity, enabled by CPX-1268 [GO_REF:0000123]
   glycine zwitterion + NAD(1-) => carbon dioxide + 5,10-methylenetetrahydrofolic acid + ammonium + NADH(2-) [GO_REF:0000123]
   occurs in: cytosol [GO_REF:0000123]
   part of: tetrahydrofolate interconversion [GO_REF:0000123]
13. methylenetetrahydrofolate dehydrogenase (NAD+) activity, enabled by MTD1 [GO_REF:0000123]
   5,10-methylenetetrahydrofolic acid + NAD(1-) => NADH(2-) + chemical entity [GO_REF:0000123]
   occurs in: cytosol [GO_REF:0000123]
   part of: tetrahydrofolate interconversion [GO_REF:0000123]
   is causally upstream of step 16 (MIS1, ADE3 formate-tetrahydrofolate ligase activity) [GO_REF:0000123]
14. formate-tetrahydrofolate ligase activity, enabled by MIS1 [GO_REF:0000123]; ADE3 [GO_REF:0000123]
   formate + ATP(4-) + unnamed entity => 10-formyltetrahydrofolyl-(Glu)n polyanion + hydrogenphosphate + ADP(3-) [GO_REF:0000123]
   occurs in: cytosol [GO_REF:0000123]
   part of: tetrahydrofolate interconversion [GO_REF:0000123]
15. methenyltetrahydrofolate cyclohydrolase activity, enabled by MIS1 [GO_REF:0000123]; ADE3 [GO_REF:0000123]
   10-formyltetrahydrofolyl-(Glu)n polyanion + hydron => chemical entity + water [GO_REF:0000123]
   occurs in: cytosol [GO_REF:0000123]
   part of: tetrahydrofolate interconversion [GO_REF:0000123]
   is causally upstream of step 16 (MIS1, ADE3 formate-tetrahydrofolate ligase activity) [GO_REF:0000123]
16. formate-tetrahydrofolate ligase activity, enabled by MIS1 [GO_REF:0000123]; ADE3 [GO_REF:0000123]
   unnamed entity + NADPH(4-) => 5,10-methylenetetrahydrofolic acid + NADP(3-) [GO_REF:0000123]
   occurs in: cytosol [GO_REF:0000123]
   part of: tetrahydrofolate interconversion [GO_REF:0000123]
17. thymidylate synthase activity, enabled by CDC21 [GO_REF:0000123]
   5,10-methylenetetrahydrofolic acid + dUMP(2-) => dihydrofolate(2-) + dTMP(2-) [GO_REF:0000123]
   occurs in: cytosol [GO_REF:0000123]
   part of: tetrahydrofolate interconversion [GO_REF:0000123]
18. methylenetetrahydrofolate reductase [NAD(P)H] activity, enabled by MET13 [GO_REF:0000123]; MET12 [GO_REF:0000123]
   NAD(P)H + hydron + 5,10-methylenetetrahydrofolic acid => chemical entity + NAD(P)(+) [GO_REF:0000123]
   occurs in: cytosol [GO_REF:0000123]
   part of: tetrahydrofolate interconversion [GO_REF:0000123]

Gene products: ABZ1, ABZ2, ADE3, CDC21, CPX-1268, DFR1, FOL1, FOL2, FOL3, MET12, MET13, MIS1, MTD1, SHM1, SHM2